Proposed model
Phosphoprotein Phosphatase 1 Is Required for Extracellular Calcium-Induced Keratinocyte Differentiation. Chandrama Shrestha, et al. Biomed Res Int. 2016;2016:3062765. PMC4909930, F10

The proposed model. A proposed model for the signaling pathway of calcium-induced keratinocyte differentiation. In high calcium conditions, PP1 is recruited to the calcium-dependent E-cadherin-β-catenin-PIP5K1α complex in the plasma membrane to activate PIP5K1α, which increases the synthesis of the substrate PIP2 for both PLC-γ1 and PI3K. PLC-γ1 hydrolyzes PIP2 to IP3, which in turn increases calcium concentration leading to keratinocyte differentiation.

Automatic matches of the figure's words to Homo sapiens gene names (unchecked): PAK1IP1, ACD, PRRT2, PRKCA, PRKCB, PRKCD, PRKCE, PRKCG, PRKCH, PRKCI, PRKCQ, PRKCZ, PRKD3, PPA1, NPY4R, NPY4R2, CTNND1, IGSF1, NOP2, RASA1, TRPA1, BRD8, NSUN5, PIP5K1A, CTNNB1, PIK3CA, PIK3CB, PIK3CD, PIK3CG, PIK3R3, PIK3R4, PIK3R5, PIK3R6, PIK3R1, PIK3R2, CA1
